an N-(arachidonoyl)ethanolamine plasmalogen (cpd45269) in ModelSEED biochemistry

formula C28H43NO8PR2, charge -1; SMILES */C=C/OC[C@H](COP(=O)([O-])OCCNC(=O)CCC/C=C\C/C=C\C/C=C\C/C=C\CCCCC)OC(*)=O

Synonyms: a (1-alkenyl-2-acyl-glycero-3-phospho-N-(arachidonoyl)ethanolamine; a 1-Z-alkenyl-2-acylglycerophospho-N-(arachidonoyl)ethanolamine; a plasmenyl-N-(arachidonoyl)ethanolamine; an O-1-Z-alk-1-enyl-2-acyl-sn-glycero-3-phospho-N-(arachidonoyl)ethanolamine

MetaCyc N-Ara-Ethanolamine-Plasmalogen

Formed in:
- Alkyl-enyl-acyl-gly-P-EtOH-amines + a 1-arachidonoyl-2-acyl-sn-glycero-3-phosphocholine <=> H+ + 2-Acylglycero-Phosphocholines + an N-(arachidonoyl)ethanolamine plasmalogen (rxn59699)
Consumed in:
- H2O + an N-(arachidonoyl)ethanolamine plasmalogen <=> Fatty-Acids + a 2-lyso-(N-arachidonoyl)ethanolamine plasmalogen (rxn57415)
- H2O + an N-(arachidonoyl)ethanolamine plasmalogen <=> H+ + Anandamide + a 2-acyl-1-Z-alk-1-enyl-sn-glycerol 3-phosphoate (rxn59186)